Reaction: 2 emodin anthrone (MNXM11486) + O2 (MNXM735438) = emodin dianthrone (MNXM11487) + 2 H2O (WATER)
Mass and charge balanced.
Compounds:
- emodin anthrone (MNXM11486; chebi:150013), C15H12O4, charge 0, SMILES CC1=CC2=C(C(=O)C3=C(C=C(O)C=C3O)C2)C(O)=C1
- O2 (MNXM735438; chebi:15379), O2, charge 0, SMILES O=O
- emodin dianthrone (MNXM11487; metacycM:CPD-9558), C30H20O8, charge 0, SMILES CC1=CC2=C(C(=O)C3=C(C=C(O)C=C3O)/C2=C2/C3=C(C(=O)C4=C2C=C(O)C=C4O)C(O)=CC(C)=C3)C(O)=C1
- H2O (WATER; mnx:WATER), H2O, charge 0, SMILES [H]O[H]

The same reaction in each source database:
- ModelSEED: O2 + 2 1,3,8-Trihydroxy-6-methylanthrone = 2 H2O + emodin dianthrone

Names: RXN-9071.c

Source identifiers: ModelSEED rxn25349
MetaNetX MNXR177392
